narbonolide/10-deoxymethynolide synthase
KEGG ortholog K16002
Symbol: pikAIII
EC: 2.3.1.240, 2.3.1.239

Reactions catalysed
* 5 (S)-Methylmalonyl-CoA + Malonyl-CoA + 5 NADPH + 5 H+ <=> 10-Deoxymethynolide + 6 CoA + 6 CO2 + 5 NADP+ + 2 H2O (R06458)
* 6 (S)-Methylmalonyl-CoA + Malonyl-CoA + 5 NADPH + 5 H+ <=> Narbonolide + 7 CoA + 7 CO2 + 5 NADP+ + 2 H2O (R06459)

Pathways
* Biosynthesis of 12-, 14- and 16-membered macrolides (map00522)
* Type I polyketide structures (map01052)
* Metabolic pathways (map01100)
* Biosynthesis of secondary metabolites (map01110)

Modules
* Pikromycin/methymycin biosynthesis, methylmalonyl-CoA + malonyl-CoA => narbonolide/10-deoxymethynolide => pikromycin/methymycin (M00776)

Functional classification
* KEGG Orthology (KO) > Brite Hierarchies > Protein families: metabolism > Polyketide biosynthesis proteins
* Enzymes > 2. Transferases > 2.3  Acyltransferases > 2.3.1  Transferring groups other than aminoacyl groups > 2.3.1.239  10-deoxymethynolide synthase
* Enzymes > 2. Transferases > 2.3  Acyltransferases > 2.3.1  Transferring groups other than aminoacyl groups > 2.3.1.240  narbonolide synthase
* Polyketide biosynthesis proteins > Polyketide synthase (PKS) > Modular type I PKS > cis-AT PKS > Pikromycin PKS

References
* Xue Y et al. A gene cluster for macrolide antibiotic biosynthesis in Streptomyces venezuelae: architecture of metabolic diversity. Proc Natl Acad Sci U S A 95:12111-6 (1998) PMID:9770448
